Type: peptide

Targets:
FPR1 [Fpr1] (agonist, partial agonist; pEC50 3.9; mouse; PMID 11714831)
FPR1 [FPR1] (antagonist, selective; pIC50 4.3; human; PMID 11714831, 1373134)
P2X3 [P2RX3] (allosteric modulator, negative; pIC50 11.0; human)

Ligand: spinorphin